# diphenylboronic anhydride
Type: synthetic organic

Targets:
- TRPV1 [TRPV1] (activator, non-selective; human)
- TRPV2 [Trpv2] (activator, agonist, non-selective; mouse; PMID 15722340, 17673572)
- TRPV3 [Trpv3] (activator, full agonist, non-selective; pEC50 4.1-4.2; mouse; PMID 15722340)